Peptidoglycan recycling in Salmonella paratyphi C (strain RKS4594)

Class: Cell wall biogenesis

Member: Anhydro-N-acetylmuramic acid kinase, gene anmK (SPC_2285), UniProt C0Q5T6, EC 2.7.1.170
  1,6-anhydro-N-acetyl-beta-muramate + ATP + H2O = N-acetyl-D-muramate 6-phosphate + ADP + H(+) [RHEA:24952]
  Evidence for the pathway: by sequence model
Member: N-acetyl-D-glucosamine kinase, gene nagK (SPC_2525), UniProt C0Q772, EC 2.7.1.59
  N-acetyl-D-glucosamine + ATP = N-acetyl-D-glucosamine 6-phosphate + ADP + H(+) [RHEA:17417]
  Evidence for the pathway: by sequence model
